MNXR121613: RXN-2054.c

Reaction: (+)-maackiain (MNXM4889) = (-)-maackiain (MNXM734438)
Mass and charge balanced.
Compounds:
- (+)-maackiain (MNXM4889; chebi:73030), C16H12O5, charge 0, SMILES OC1=CC2=C(C=C1)[C@H]1OC3=CC4=C(C=C3[C@H]1CO2)OCO4
- (-)-maackiain (MNXM734438; chebi:99), C16H12O5, charge 0, SMILES OC1=CC2=C(C=C1)[C@@H]1OC3=CC4=C(C=C3[C@@H]1CO2)OCO4

The same reaction in each source database:
- MetaCyc RXN-2054: (-)-maackiain => (+)-maackiain
- ModelSEED rxn23766 (RXN-2054.c): (-)-Maackiain = (+)-Maackiain
